RYR3-DT (Homo sapiens): relations recorded in Comparative Toxicogenomics Database

RYR3-DT is affected by aristolochic acid A [PMID 33212167].